glycerophosphoethanolamine
Homo sapiens, Comparative Toxicogenomics Database, MeSH C002449

Effects on cell and tissue processes:
- [sodium arsenite affects lipid metabolic process] which results in decreased abundance of glycerophosphoethanolamine, in Hep G2 Cells (PMID 38734222)
- [[Polystyrenes results in increased abundance of Microplastics] which affects metabolic process] which results in decreased abundance of glycerophosphoethanolamine, in Liver, Epithelial Cells, Cell Line, Transformed (PMID 38065500)
